β-pyrazole-1-ylalanine biosynthesis

Organisms with evidence: not recorded in this copy
Source: MetaCyc

Reaction steps:
1. propane-1,3-diamine + an oxidized unknown electron carrier => pyrazolidine + a reduced unknown electron carrier + 2 H+ (RXN-7443)
   enzyme: pyrazolidine synthase, gene not recorded (protein pyrazole synthase); activated by FAD; inhibited by Ca2+
2. pyrazolidine + an oxidized unknown electron carrier => a reduced unknown electron carrier + 2-pyrazoline (RXN-7442)
   enzyme: 2-pyrazoline synthase, gene not recorded (protein pyrazole synthase); activated by FAD; inhibited by Ca2+
3. 2-pyrazoline + an oxidized unknown electron carrier => a reduced unknown electron carrier + pyrazole (RXN-7441)
   enzyme: pyrazole synthase, gene not recorded; activated by FAD; inhibited by Ca2+
4. O-acetyl-L-serine + pyrazole => H+ + 3-(pyrazol-1-yl)-L-alanine + acetate (EC 2.5.1.51; 2.5.1.51-RXN)
   enzyme: β-pyrazole-1-ylalanine synthase, gene not recorded; cofactors: pyridoxal 5'-phosphate; inhibited by potassium cyanide, hydroxylamine

Identifier: PWY-4961
Synonyms: β-pyrazole-1-ylalanine biosynthesis
Pathway class: Non-Protein Amino Acid Biosynthesis
Expected taxonomic range: Cucurbitales
Expected taxonomic range: Cucurbitales
